Enzyme: tetracenomycin F2 synthase
EC 2.3.1.235
Class: Transferases > Acyltransferases > Transferring groups other than aminoacyl groups
Systematic name: malonyl-CoA:acetate malonyltransferase (tetracenomycin-F2-forming)
Also called: TCM PKS

Reaction:
10 malonyl-CoA = tetracenomycin F2 + 10 CoA + 10 CO2 + 2 H2O

Reactions in KEGG:
10 Malonyl-CoA + Acyl-carrier protein <=> 3,5,7,9,11,13,15,17,19-Nonaoxo-eicosanoyl-[acp] + 10 CO2 + 10 CoA (R06643)
3,5,7,9,11,13,15,17,19-Nonaoxo-eicosanoyl-[acp] <=> 9,14-Decaketide intermediate 1 + 2 H2O (R09269)
10 Malonyl-CoA <=> Tetracenomycin F2 + 10 CoA + 10 CO2 + 2 H2O (R10960)

Substrates:
malonyl-CoA

Products:
tetracenomycin F2; CoA; CO2; H2O

Pathways:
Biosynthesis of type II polyketide backbone (map01056)
Metabolic pathways (map01100)
Biosynthesis of secondary metabolites (map01110)

Comment:
A multi-domain polyketide synthase involved in the synthesis of tetracenomycin in the bacterium Streptomyces glaucescens. It involves a ketosynthase complex (TcmKL), an acyl carrier protein (TcmM), a malonyl CoA:ACP acyltransferase (MAT), and a cyclase (TcmN). A malonyl-CoA molecule is initially bound to the acyl carrier protein and decarboxylated to form an acetyl starter unit. Additional two-carbon units are added from nine more malonyl-CoA molecules.

Orthologs:
multifunctional cyclase / dehydratase / O-methyltransferase (tcmN, K15886)
minimal PKS chain-length factor (CLF/KS beta) (actI2, oxyB, K05552)
minimal PKS ketosynthase (KS/KS alpha) (actI1, oxyA, K05551)

History:
EC 2.3.1.235 created 2014

References:
Bao W et al. Reconstitution of the iterative type II polyketide synthase for tetracenomycin F2 biosynthesis. Biochemistry 37:8132-8 (1998) PMID:9609708
